Adenosylcobalamin biosynthesis in Thermoanaerobacter pseudethanolicus (strain ATCC 33223 / 39E) (Clostridium thermohydrosulfuricum)

Class: Cofactor biosynthesis

Member: Cobyric acid synthase, gene cobQ (Teth39_1900), UniProt B0KCS6
  Function: Catalyzes amidations at positions B, D, E, and G on adenosylcobyrinic A,C-diamide. NH(2) groups are provided by glutamine, and one molecule of ATP is hydrogenolyzed for each amidation.
  Evidence for the pathway: by sequence model

Sub-pathway: adenosylcobalamin from cob(II)yrinate a,c-diamide
Step 7 of 7: Adenosylcobinamide-GDP ribazoletransferase, gene cobS (Teth39_1894), UniProt B0KCS0, EC 2.7.8.26
  alpha-ribazole + adenosylcob(III)inamide-GDP = adenosylcob(III)alamin + GMP + H(+) [RHEA:16049]
  alpha-ribazole 5'-phosphate + adenosylcob(III)inamide-GDP = adenosylcob(III)alamin 5'-phosphate + GMP + H(+) [RHEA:23560]
  Cofactors: Mg(2+)
  Location: Cell membrane; Multi-pass membrane protein
  Evidence for the pathway: by sequence model
